Type: protein
Organism: Homo sapiens

Curated causal relations that act on it:
- NACC1 (Nucleus accumbens-associated protein 1) up-regulates the activity of [this protein] by binding.
  Evidence (PMID 19121354; in vitro): NAC1 potentiated ZF5 mediated repression in Gal4-DBD fusion transient assays. GST pulldown assays further confirmed protein–protein interactions between these proteins and NAC1.
- [this protein] ([this protein]) up-regulates the activity of [this protein] by binding.
  Evidence (PMID 10080939; Homo sapiens): ZF5, which we have cloned as a transcriptional repressor on the mouse c-myc promoter, has the POZ domain at the amino-terminus and the Kruppel-type zinc finger domain at the carboxy-terminus. We demonstrated that the POZ domain has a function mediating homomeric protein-protein interaction and this interaction requires the zinc finger domain.

Regulated entity: ZBTB14
Identifier: O43829
Protein name: Zinc finger and BTB domain-containing protein 14